MNXR155258: CDP-choline: diacylglycerol choline phosphotransferase (18:2(9Z,12Z)/18:2(9Z,12Z))

Reaction: Phosphatidylcholine(18:2(9Z,12Z)/18:2(9Z,12Z)) (MNXM1093777) + CMP (MNXM1103302) = CDP-choline (MNXM1103046) + 1,2-Diacyl-sn-glycerol (dioctadec-9-12-dienoyl, n-C18 2) (MNXM147347)
Not balanced or not checked.

The same reaction in each source database:
- BiGG CHOPT_LNA_LNA_c (CDP-choline: diacylglycerol choline phosphotransferase (18:2(9Z,12Z)/18:2(9Z,12Z))): CMP C9H12N3O8P + H+ + Phosphatidylcholine(18:2(9Z,12Z)/18:2(9Z,12Z)) = CDPcholine C14H25N4O11P2 + 1,2-Diacyl-sn-glycerol (dioctadec-9-12-dienoyl, n-C18 2)
